MNXR188709: Sphinganine, NADPH: oxygen oxidoreductase (4-hydroxylating)

Reaction: (4R)-hydroxysphinganine (MNXM1104918) + NADP(+) (MNXM5) + H2O (WATER) = H(+) (MNXM1) + sphinganine (MNXM733692) + O2 (MNXM735438) + NADPH (MNXM738702)
Mass and charge balanced.
Compounds:
- (4R)-hydroxysphinganine (MNXM1104918; chebi:64124), C18H40NO3, charge 1, SMILES CCCCCCCCCCCCCC[C@@H](O)[C@@H](O)[C@@H]([NH3+])CO
- NADP(+) (MNXM5; chebi:58349), C21H25N7O17P3, charge -3, SMILES NC(=O)C1=CC=C[N+]([C@@H]2O[C@H](COP(=O)([O-])OP(=O)([O-])OC[C@H]3O[C@@H](N4C=NC5=C4N=CN=C5N)[C@H](OP(=O)([O-])[O-])[C@@H]3O)[C@@H](O)[C@H]2O)=C1
- H2O (WATER; mnx:WATER), H2O, charge 0, SMILES [H]O[H]
- H(+) (MNXM1; mnx:PROTON), H, charge 1, SMILES [H+]
- sphinganine (MNXM733692; chebi:57817), C18H40NO2, charge 1, SMILES CCCCCCCCCCCCCCC[C@@H](O)[C@@H]([NH3+])CO
- O2 (MNXM735438; chebi:15379), O2, charge 0, SMILES O=O
- NADPH (MNXM738702; chebi:57783), C21H26N7O17P3, charge -4, SMILES NC(=O)C1=CN([C@@H]2O[C@H](COP(=O)([O-])OP(=O)([O-])OC[C@H]3O[C@@H](N4C=NC5=C4N=CN=C5N)[C@H](OP(=O)([O-])[O-])[C@@H]3O)[C@@H](O)[C@H]2O)C=CC1
EC numbers: 1.14.-.-; 1.14.13.169 (Transferred entry: 1.14.18.5)

The same reaction in each source database:
- ModelSEED rxn04381 (Sphinganine, NADPH: oxygen oxidoreductase (4-hydroxylating); Phytosphingosine synthesis; R06525; Sphingolipid C4-hydroxylase SUR2; dihydrospingosine C-4 hydroxylase; sphinganine, NADPH: oxygen oxidoreductase (C4-hydroxylating)): NADPH + O2 + H+ + Sphinganine = H2O + NADP + Phytosphingosine
- ModelSEED rxn26738 (dihydrospingosine C-4 hydroxylase; Phytosphingosine synthesis; RXN3O-1380.r; Sphinganine, NADPH: oxygen oxidoreductase (4-hydroxylating); Sphingolipid C4-hydroxylase SUR2; sphinganine, NADPH: oxygen oxidoreductase (C4-hydroxylating)): NADPH + O2 + H+ + Sphinganine = H2O + NADP + Phytosphingosine
